Relations of Homo sapiens MYEF2 in Comparative Toxicogenomics Database, through Pathway Commons
Pathway Commons computed the links between genes from records about chemicals. Many just mean that two genes share a chemical or a treatment in the cited papers.

MYEF2 has its expression controlled by FGF2 [PMID 37664457]; NOG [PMID 27188386]; TGFB1 [PMID 30165855].
MYEF2 is affected by (-)-epigallocatechin 3-gallate [PMID 22079256]; 17beta-estradiol [PMID 30165855]; 2,2',4,4'-Tetrabromodiphenyl ether [PMID 31675489]; 2,4-dibromophenyl 2,4,6-tribromophenyl ether [PMID 31675489]; 3',5'-cyclic UMP; 3,3',5,5'-tetrabromobisphenol A [PMID 31675489]; 5-aza-2'-deoxycytidine [PMID 21095227]; FR900359 [PMID 37730182]; N(alpha)-methyl-L-tryptophan [PMID 31054353]; Resveratrol [PMID 23557933]; amiodarone [PMID 19774075]; atrazine [PMID 22378314]; bisphenol A [PMID 29275510, 31601247, 31675489]; cadmium atom [PMID 35301059]; cisplatin [PMID 27392435]; cobalt dichloride [PMID 19320972]; cyclosporin A [PMID 20106945, 27989131]; decabromodiphenyl ether [PMID 31675489]; dorsomorphin [PMID 27188386]; doxorubicin [PMID 29803840]; formaldehyde [PMID 20655997, 23649840, 27664576]; fulvestrant [PMID 31601247]; ivermectin [PMID 32959892]; methylmercury chloride [PMID 28001369]; nickel atom [PMID 24768652, 25583101].
MYEF2 is affected by phenylmercury acetate [PMID 26272509, 27188386]; potassium chromate [PMID 22079256]; ribonucleotide; sodium dodecyl sulfate [PMID 31734321]; sunitinib [PMID 31533062]; testosterone [PMID 33359661]; trichostatin A [PMID 24935251, 26272509, 27188386]; tris(2-butoxyethyl) phosphate [PMID 29024780]; valproic acid [PMID 23179753, 24383497, 25979313, 26272509, 27188386, 29154799]; zinc sulfate [PMID 16330358].